Relations of Homo sapiens MIR3126 in Comparative Toxicogenomics Database, through Pathway Commons

MIR3126 is affected by sodium arsenite [PMID 29207610].